1,3-dinitropyrene
Homo sapiens, Comparative Toxicogenomics Database, MeSH C037413

1,3-dinitropyrene results in increased expression of mRNA:
- CYP1A1 (PMID 12107646)

Interactions in context:
- [CYP1A1 protein co-treated with POR protein] results in decreased metabolism of 1,3-dinitropyrene (PMID 11113705)
- [CYP1A2 protein co-treated with POR protein] results in decreased metabolism of 1,3-dinitropyrene (PMID 11113705)
- [CYP1B1 protein co-treated with POR protein] results in decreased metabolism of 1,3-dinitropyrene (PMID 11113705)
